Organism: Homo sapiens

Regulation collected from pathway and interaction resources:
ATM (Serine-protein kinase ATM) acts on [this gene product] [SPIKE; PMID 17525332]
Signalling regulators without a cited paper, each activates [this gene product]: FGFR1 [PhosphoNetworks, Wang]
FOXP3 (Forkhead box protein P3) regulates transcription of [this gene product] [HTRIdb; PMID 20554955]
RBPJ (Recombining binding protein suppressor of hairless) represses transcription of [this gene product] [TFactS; PMID 15979417]
hsa-miR-130a targets the mRNA of [this gene product] [miRTarBase, miRecords; PMID 33614244, 21486751]
hsa-miR-143 targets the mRNA of [this gene product] [miRTarBase; PMID 23932921]
hsa-miR-145 targets the mRNA of [this gene product] [miRTarBase; PMID 23932921]
Binding partners, no direction known: AGO2 [DIP, HINT, IntAct, Lit-BM-17; PMID 16756390, 28683311]; ATXN2 [HINT, IntAct, SIGNOR; PMID 17392519, 26184334, 33961781, 35271311]; ATXN2L [HINT, SIGNOR; PMID 23209657, 26184334, 35271311]; BIRC7 [HuRI, IntAct; PMID 25416956, 31515488, 32296183]; CALCOCO2 [HuRI, IntAct; PMID 25416956, 32296183]; CEP70 [HuRI, IntAct; PMID 25416956, 32296183]; CNOT1 [HINT, Lit-BM-17; PMID 24768538, 24768540, 26489469]; DCP1A [HINT, IntAct, SPIKE; PMID 16364915, 19966221, 26496610, 33961781, 35271311, 17145710]; DCP1B [HINT, SPIKE; PMID 16364915, 33961781, 35271311, 17145710]; DDX17 [HINT, HuRI, IntAct; PMID 26184334, 32296183]; EDC3 [HINT, HPRD, HuRI, IntAct, SPIKE; PMID 16364915, 19285948, 26184334, 29510985, 31439631, 33961781, 35271311, 25416956, 29892012, 31515488, 32296183, 17145710]; EIF4ENIF1 [HINT, HuRI, IntAct; PMID 26184334, 26489469, 29510985, 35271311, 25416956, 32296183]; GIGYF1 [HINT, HuRI, IntAct; PMID 33961781, 32296183]; IK [HuRI, IntAct; PMID 32296183]; IKZF1 [HuRI, IntAct; PMID 25416956]; JUP [HuRI, IntAct; PMID 32296183]; KRTAP10-8 [HuRI, IntAct; PMID 25416956, 32296183]; MCRIP2 [HINT, IntAct; PMID 26184334, 33961781, 35271311]; MTUS2 [HuRI, IntAct; PMID 30886144, 32296183]; NUFIP2 [HINT, IntAct; PMID 26184334, 33961781, 35271311]; PATL1 [BioGRID, HINT, IntAct; PMID 23851565, 20584987, 26184334, 29510985, 35271311]; SIPA1L2 [HINT, HuRI, IntAct; PMID 33961781, 27107012, 32296183]; TLE5 [HuRI, InnateDB; PMID 25416956]; TRIM27 [HuRI, IntAct; PMID 25416956, 32296183]; U2AF2 [HPRD, SPIKE; PMID 8816452, 16713569]; VPS52 [HuRI, IntAct; PMID 25416956, 32296183]; ZBTB8A [HuRI, IntAct; PMID 25416956, 32296183]

Intercellular roles and location: intracellular
NetPath pathways: Epidermal growth factor receptor (EGFR)

Target: DDX6
Identifier: P26196
Protein name: Probable ATP-dependent RNA helicase DDX6